Pathway figure: Preliminary Study on Gene Regulation and its Pathways in Chinese Holstein Cows with Clinical Mastitis Caused by Staphylococcus Aureus
Paper: Preliminary Study on Gene Regulation and its Pathways in Chinese Holstein Cows with Clinical Mastitis Caused by Staphylococcus Aureus. Wenjia Wang, et al. J Vet Res. 2022 Jun;66(2):179-187. PMC9281521, F5
Possible Homo sapiens genes, matched automatically to the figure's text: SEPSECS, TH, PLCB3, MTM1, ITGA2, MAT2A, HEXB, GPAM, AASS, ABO, GNAS, ATIC, OAT, VASP, ALG11, CTH, GALM, PNPO, AHCYL2, GLS, HGSNAT, DEGS1, GALC, GLA, ARSA, XYLB, HK2, MAPK14, ABAT, PPP1R12A, MYLK, FKTN, ADO

Caption: DEGs downregulated in the metabolic pathway (A) and upregulated in platelet activation (B) observed by protein–protein interaction (PPI) analysis. The different colours represent degrees of connectivity
